Caption: The jasmonate core pathway and its modulating factors. A conceptual, non-exhaustive overview is presented. General and specific herbivore-associated patterns, including HAMPs, DAMPs and wounding, activate the jasmonate pathway (blue area). Increased accumulation of JA-Ile promotes the interaction of JAZ proteins with the SCF ubiquitin ligase SCFCOI1. Ubiquitin-dependent degradation of JAZs by the 26S proteasome releases transcription factors from their JAZ-bound repressed state, thereby activating the expression of transcriptional regulons that promote defense and inhibit vegetative growth. JA-independent hormonal pathways are also induced (purple area), and several hormones, including salicylic acid (SA), ethylene (ET), auxin, gibberellins (GA), cytokinins (CK) and brassinosteroids (BR) modulate JA metabolism and signaling (light-blue area). Herbivory also leads to oxidative stress, changes in intracellular pH and dessication, which modulate the JA pathway either directly or indirectly through other hormones. Together, this leads to complex phenotypic changes that comprise both specific and general responses, the majority of which can be linked back to the jasmonate pathway.
Paper: Role of phytohormones in insect-specific plant reactions. Matthias Erb, et al. Trends Plant Sci. ;17(5):250-259. PMC3346861, F3
Pathway figure: The jasmonate core pathway and its modulating factors
